Organism: Homo sapiens
Source: CORUM
Cell line: epithelium
Purification: anti bait coimmunoprecipitation
Reference: PMID 16923831

Subunits (3):
- PLCG2 (phospholipase C gamma 2): 1-phosphatidylinositol 4,5-bisphosphate phosphodiesterase gamma-2
- PLD1 (phospholipase D1): Phospholipase D1
- PRKCA (protein kinase C alpha): Protein kinase C alpha type

Complex: PKC-alpha-PLD1-PLC-gamma-2 signaling complex, lacritin stimulated
Lacritin is described as mitogenic for a small subset of epithelial cell lines derived mainly from the nongermative epithelia that normally contact lacritin during its outward glandular flow. The authors propose that lacritin signaling stimulates the formation of a transient perinuclear Golgi complex of PKC-alpha, PLD1, and PLC-gamma-2. This activates PLD1 of the mTOR pathway. Some PLC-gamma-2 activation and considerable IP3 generation were detected. Ca(2+) mobilization may then be a consequence.
Functions: morphogenesis of an epithelium; Golgi apparatus; calcium-mediated signaling; epithelial cell differentiation; phosphatidylinositol-mediated signaling
